Increase, slincR expression leads to Decrease, sox9 expression
Key event relationship 2684, AOP-Wiki
Upstream event: Increase, slincR expression
Downstream event: Decrease, sox9 expression

Taxa (evidence): zebrafish (high), mouse (moderate), human (moderate)
Life stages: Embryo (high), Development (high)
Sex: Unspecific (high)

Part of:
- Aryl hydrocarbon receptor activation leading to early life stage mortality via sox9 repression induced impeded craniofacial development (AOP 455)
- Aryl hydrocarbon receptor activation leading to early life stage mortality via sox9 repression induced cardiovascular toxicity (AOP 456)

Description:
- Sox9b (one of two paralogs of the sox9 gene in zebrafish) is one of the most reduced transcripts in the jaw upon TCDD exposure in zebrafish (Xiong et al., 2008).
- One question that remained unanswered was the possible mechanisms by which Ahr was regulating sox9b expression, given that even though there are eight putative AHREs near the sox9b promoter, its repression in zebrafish does not occur immediately after TCDD exposure (Xiong et al. 2008).
- slincR is a long non-coding RNA (lncRNA) that was recently discovered in zebrafish. Multiple lines of evidence from zebrafish experiments point to slincR being the intermediate between Ahr activation and sox9b repression (Garcia et al., 2017; Garcia et al., 2018).

Biological plausibility:
- The nature of lncRNAs is such that they have diverse functions and can regulate gene expression at multiple levels, including by interacting with DNA, RNA, proteins, and altering transcription of both neighboring and distant genes (Statello et al., 2021).
- slincR (in situ hybridization) and sox9b (immunohistochemistry for sox9b-eGFP) are expressed in adjacent and overlapping tissues through multiple stages of zebrafish development, such as in the eye, otic vesicle, and in the lower jaw (Garcia et al., 2017).
- A capture hybridization analysis of RNA targets (CHART) experiment in both DMSO- and TCDD-exposed 48 hpf zebrafish identified enrichment of slincR in the 5’UTR of the sox9b locus (Garcia et al., 2018) suggesting possible interaction between slincR and sox9b.

Empirical evidence:
Empirical evidence and essentiality of KEup for KEdown to occur
- Upon Ahr activation with TCDD, slincR expression significantly increases at concentrations lower (0.0625 ng/mL) than when sox9b expression is significantly repressed (0.5 ng/mL) demonstrating that slincR induction precedes sox9b repression.
- When slincR expression is knocked down using a morpholino, normal sox9b expression levels and spatial pattern are altered during zebrafish development (Garcia et al., 2017). Specifically, in slincR morphants exposed to DMSO or TCDD, sox9b expression was significantly higher than in control morphant zebrafish.
- When slincR expression is knocked down using a morpholino, several downstream target genes of sox9b, such as, notch3, adamts3, fabp2, sfrp2, and fgfr3 were altered in their gene expression compared to control morphants (Garcia et al., 2017).

Uncertainties and inconsistencies:
- Six individual PAHs, retene, benzo[j]fluoranthene, benzo[k]fluoranthene, dibenzo[a,h]pyrene, dibenzo[a,i]pyrene, and benzo[b]fluoranthene, significantly induced slincR expression in whole-animal zebrafish, however no repression of sox9b was detected in any of the PAHs (Garcia et al., 2018).
- Morpholino knockdown of sox9b in zebrafish led to a significant increase in slincR expression suggesting that slincR and sox9b may share overlapping regulatory networks that is not fully understood (Garcia et al., 2018).
- We note that slincR is not the only mechanism of regulation of sox9. Other studies have found evidence for different regulatory mechanisms of sox9, but the circumstances under which different pathways are turned on is still unknown (Dash et al., 2021; Fu et al., 2018).

Quantitative understanding:
- When zebrafish were exposed to different concentrations of TCDD, slincR and sox9b expression were altered in a concentration-dependent manner. At 0.5 ng/mL TCDD exposure concentration, SlincR was induced to ~log2FC = 4, when significant sox9b repression (~log2FC = -1) was detected.

Taxonomic applicability:
- The interaction between SlincR and sox9 (sox9b, specifically) has only been investigated in zebrafish.

References:
Dash S, Bhatt S, Falcon KT, Sandell LL, Trainor PA. 2021. Med23 regulates sox9 expression during craniofacial development. J Dent Res. 100(4):406-414.
Fu R, Wang X, Xia L, Tan Y, Liu J, Yuan L, Yang Z, Fang B. 2018. Adam10 modulates sox9 expression via n1icd during chondrogenesis at the cranial base. RSC Adv. 8(67):38315-38323.
Garcia GR, Goodale BC, Wiley MW, La Du JK, Hendrix DA, Tanguay RL. 2017. In vivo characterization of an ahr-dependent long noncoding rna required for proper sox9b expression. Mol Pharmacol. 91(6):609-619.
Garcia GR, Shankar P, Dunham CL, Garcia A, La Du JK, Truong L, Tilton SC, Tanguay RL. 2018. Signaling events downstream of ahr activation that contribute to toxic responses: The functional role of an ahr-dependent long noncoding rna (slincr) using the zebrafish model. Environ Health Perspect. 126(11):117002.
Statello L, Guo CJ, Chen LL, Huarte M. 2021. Gene regulation by long non-coding rnas and its biological functions. Nat Rev Mol Cell Biol. 22(2):96-118.
Xiong KM, Peterson RE, Heideman W. 2008. Aryl hydrocarbon receptor-mediated down-regulation of sox9b causes jaw malformation in zebrafish embryos. Mol Pharmacol. 74(6):1544-1553.